T-Cell Aging-Associated Phenotypes in Autoimmune Disease
T-Cell Aging-Associated Phenotypes in Autoimmune Disease. Tuantuan V. Zhao, et al. Front Aging. 2022;3:867950. PMC9261367, F6

Treg cell failure in aging. Subtle and frank inflammatory states of the aging host have been attributed to a failure of immunosuppressive T regulatory (Treg) cells. Treg cells rely on an array of mechanisms targeting and suppressing effector T cells. CD8+ Treg cells function by releasing immunosuppressive exosomes that contain NOX2. Numbers and functional competence of such CD8 Treg cells decline with progressive age in healthy individuals, a process aggravated in the age-associated autoimmune disease giant cell arteritis. In aging CD8+ Treg cells, aberrant expression of NOTCH4 redirects the trafficking of intracellular vesicles, essentially disrupting the release of immunosuppressive exosomes. Notch4 signaling targets multiple genes that guard the intracellular vesicle machinery, including RAB5, RAB7 and RAB11. Consequently, early lysosomes are directed towards the recycling pathway, trapping NOX2 in the cell, while formation of multivesicular bodies (MVB) and exosome release are suppressed.

Possible Homo sapiens genes, matched automatically to the figure's text: NOTCH4, RAB5A, RAB11A
Possible Mus musculus genes, matched automatically to the figure's text: Notch4, Rab5a, Rab11a
